melanocyte development enabled by gdf6a Drer
Organism: Danio rerio
Type: Gene Ontology causal activity model
Gene products: gdf6a

Activities:
1. activity of gdf6a [mutant phenotype: PMID 31868592]
   is causally upstream of or within negative regulation of melanocyte differentiation [mutant phenotype: PMID 31868592]